Pathway figure: Development and clinical advancement of small molecules for ex vivo expansion of hematopoietic stem cell
Paper: Development and clinical advancement of small molecules for ex vivo expansion of hematopoietic stem cell. Jiaxing Li, et al. Acta Pharm Sin B. 2022 Jun;12(6):2808-2831. PMC9214065, F1
Text mining of the figure suggests these Homo sapiens genes: LRP6, LRP5, CTNNB1, APC, GSK3B, INA

Caption: Canonical Wnt/β-catenin signaling pathway. (a) In the absence of Wnt protein, CK1 and GSK3β, as well as the anchor proteins Axin and APC form a destruction complex. β-Catenin in the cytoplasm is phosphorylated by CK1 and GSK3β, followed by bound to β-transducin-repeat-containing protein (β-TrCP), leading to ubiquitylation and degradation by the proteasome. In the nucleus, TCF recruits transcriptional co-repressors such as Groucho/TLE (transducin-like enhancer) proteins to block Wnt target genes transcription. (b) After Wnt binds to co-receptor LRP5/6 and Frizzled receptor, CK1 and GSK3β phosphorylate LRP5/6. β-Catenin is released from destruction complex and translocated to the nucleus, which binds to TCF to activate transcription.
